Pathway figure: Microbiology and Biochemistry of Pesticides Biodegradation
Paper: Microbiology and Biochemistry of Pesticides Biodegradation. José Roberto Guerrero Ramírez, et al. Int J Mol Sci. 2023 Nov;24(21). PMC10649977, F8

Caption: DDT degradation pathway—adapted and re-drawn from [98]
